MNXR140153: reaction in the MetaNetX namespace

Reaction: [1-(2-amino-7-methyl-4-oxo-7,8-dihydro-3H-pteridin-6-yl)]ethyl-(4-aminophenyl)-1-deoxy-5-[1-alpha -D- ribofuranosyl triphosphate]-D-ribitol (MNXM10401) + (S)-2-hydroxyglutarate (MNXM733231) = diphosphate (MNXM11) + 7,8-dihydromethanopterin (MNXM3586)
Mass and charge balanced.
Compounds:
- [1-(2-amino-7-methyl-4-oxo-7,8-dihydro-3H-pteridin-6-yl)]ethyl-(4-aminophenyl)-1-deoxy-5-[1-alpha -D- ribofuranosyl triphosphate]-D-ribitol (MNXM10401; metacycM:CPD-10771), C25H35N6O18P3, charge -4, SMILES C[C@@H]1NC2=C(N=C1[C@@H](C)NC1=CC=C(C[C@H](O)[C@H](O)[C@H](O)CO[C@H]3O[C@H](COP(=O)([O-])OP(=O)([O-])OP(=O)([O-])[O-])[C@@H](O)[C@H]3O)C=C1)C(=O)NC(N)=N2
- (S)-2-hydroxyglutarate (MNXM733231; chebi:16782), C5H6O5, charge -2, SMILES O=C([O-])CC[C@H](O)C(=O)[O-]
- diphosphate (MNXM11; chebi:33019), HO7P2, charge -3, SMILES [H]OP(=O)([O-])OP(=O)([O-])[O-]
- 7,8-dihydromethanopterin (MNXM3586; chebi:72788), C30H40N6O16P, charge -3, SMILES C[C@@H]1NC2=C(N=C1[C@@H](C)NC1=CC=C(C[C@H](O)[C@H](O)[C@H](O)CO[C@H]3O[C@H](COP(=O)([O-])O[C@@H](CCC(=O)[O-])C(=O)[O-])[C@@H](O)[C@H]3O)C=C1)C(=O)NC(N)=N2

The same reaction in each source database:
- MetaCyc RXN-10014: [1-(2-amino-7-methyl-4-oxo-7,8-dihydro-3H-pteridin-6-yl)]ethyl-(4-aminophenyl)-1-deoxy-5-[1-alpha -D- ribofuranosyl triphosphate]-D-ribitol + (S)-2-hydroxyglutarate => 7,8-dihydromethanopterin + diphosphate
- ModelSEED rxn42782: (S)-2-Hydroxyglutarate + 7,8-H2pterin-6-ylmethyl-l-(4-aminophenyl)-1-deoxy-5-[1-alpha -D- ribofuranosyl triphosphate]-D-ribitol = PPi + H+ + 7,8-Dihydromethanopterin
